VPS45 (SGD:S000003063)
GO-CAM causal activity model. Organism: Saccharomyces cerevisiae S288C.

Annotated activities:
- VPS45 has SNARE binding; input SNC2 [PMID 16769821]
- VPS45 has SNARE binding; input TLG2 [PMID 16769821]
- VPS45 acts in vacuole organization [PMID 9650782]
- VPS45 acts in Golgi to endosome transport [PMID 9335586]
- VPS45 acts in Golgi vesicle fusion to target membrane [PMID 9650782]
- VPS45 acts in cytoplasm to vacuole targeting by the Cvt pathway [PMID 10545112]
- VPS45 acts in vacuole inheritance [PMID 1493335]
- VPS45 acts in positive regulation of SNARE complex assembly [PMID 11432826]
- VPS45 acts in Golgi to vacuole transport [PMID 7720726]
- VPS45 acts in protein targeting to vacuole [PMID 7628704]
- VPS45 acts in vacuolar acidification [PMID 7628704]
- VPS45 has obsolete unfolded protein binding [PMID 11432826]
- VPS45 has obsolete unfolded protein binding; input TLG2 [PMID 11432826]
Other statements:
- VPS45 (located in Golgi membrane) [PMID 7720726]
- VPS45 (located in cytosol) [PMID 9624182]
- VPS45 (part of SNARE complex) [PMID 10397773]